Reaction: Gal-GlcNAc-Gal globoside (homo sapiens) [side 1] = Gal-GlcNAc-Gal globoside (homo sapiens) [side 2]
Mass and charge balanced. Transport between compartments.
Compounds:
- Gal-GlcNAc-Gal globoside (homo sapiens) (MNXM8629; biggM:galacglcgalgbside_hs), C73H125N4O43*, charge 0, SMILES [*]C(=O)N[C@@H](CO[C@@H]1O[C@H](CO)[C@@H](O[C@@H]2O[C@H](CO)[C@H](O)[C@H](O[C@@H]3O[C@H](CO)[C@@H](O[C@@H]4O[C@H](CO[C@@H]5O[C@H](CO)[C@@H](O[C@@H]6O[C@H](CO)[C@H](O)[C@H](O)[C@H]6O)[C@H](O)[C@H]5NC(C)=O)[C@H](O)[C@H](O[C@@H]5O[C@H](CO)[C@@H](O[C@@H]6O[C@H](CO)[C@H](O)[C@H](O)[C@H]6O)[C@H](O)[C@H]5NC(C)=O)[C@H]4O)[C@H](O)[C@H]3NC(C)=O)[C@H]2O)[C@H](O)[C@H]1O)[C@H](O)/C=C/CCCCCCCCCCCCC

The same reaction in each source database:
- BiGG: Gal-GlcNAc-Gal globoside (homo sapiens) [model boundary] = Gal-GlcNAc-Gal globoside (homo sapiens) [extracellular]
- BiGG: Gal-GlcNAc-Gal globoside (homo sapiens) [extracellular] = Gal-GlcNAc-Gal globoside (homo sapiens) [cytosol]
- BiGG: Gal-GlcNAc-Gal globoside (homo sapiens) [Golgi] = Gal-GlcNAc-Gal globoside (homo sapiens) [cytosol]

Names: Gal-GlcNAc-Gal globoside (homo sapiens) exchange; Transport of Gal-GlcNac-Gal Globoside; Galacglcgalgbside hs intracellular transport

Source identifiers: BiGG EX_galacglcgalgbside_hs_e, BiGG GALACGLCGALGBSIDEte, BiGG GALACGLCGALGBSIDEtg
MetaNetX MNXR99929
